# SWI/SNF ATP-dependent chromatin remodeling complex, ACTL6A-ARID1A-SMARCA2 variant
Organism: Homo sapiens
Complex Portal accession: CPX-1164
Also called: mammalian SWI/SNF complex; BAF ATP-dependent chromatin remodeling complex; SWI/SNF ATP-dependent chromatin remodelling complex; Brahma complex; SWI/SNF complex; SWItch/Sucrose Non-Fermentable complex; BAF complex; BRG1-associated factors complex; BRM-associated factors complex; mSWI/SNF complex; SWI/SNF-A complex

An ATP-dependent chromatin remodeling complex which is recruited to tissue- and lineage-specific promoters and enhancers of target genes and then alters chromatin structure. The precise process is undefined but the complex appears to reduce the superhelicity of the promoter region DNA around nucleosomes and may produce short DNA loops that are detached from the the nucleosomes, enabling access to the promoter region for a range of transcription factors and the pre-initiation complex (PIC). The complex also plays a role in double-strand break and nucleotide excision repair mechanisms and in the decatenation of newly replicated sister chromatids, a requirement for proper chromosome segregation during mitosis. Also targeted to chromatin by phosphatidylinositol-4,5-bisphosphate which promotes the complex binding to actin filaments. The complex additionally interacts with a range of nuclear receptors and the vitamin D receptor (VDR, P11473) via SMARCD subunits. Regulates cell differentiation in several lineages, such as T cells and myocytes, and specific variants exist in embryonic stem cells (esBAF) and neuronal progenitor cells (npBAF). Acts as transcriptional repressor of neuronal genes in non-neuronal cells by interacting with the REST repressor complex and histone deacetylases (HDACs). In this variant of the complex transcriptional repression is probably driven by the presence of the ARID1A subunit. The SWI/SNF complexes have been reported as consisting of 8 to 14 subunits. It is likely that the two ATPases, SMARCA2/BRM (this complex) and SMARCA4/BRG1 (CPX-1204) do not co-occur in the same complex. SMARCD1 (BAF60A) and SMARCD2 (BAF60B) also may not co-occur. The following proteins may be associated with SWI/SNF (BAF) complex variants, with one or more from each family present in any given complex: DPF2/BAF45D (Q92785), BRD9 (Q9H8M2), SS18 (Q15532), BCL11A (Q9H165), BCL11B (Q9C0K0), BCL7A (Q4VC05), BCL7B (Q9BQE9), BCL7C (Q8WUZ0). Mutations in several subunits affect tissue and developmental processes such as nervous system and cardiac development and maintenance of pluripotency resulting in tumorigenesis or the development of intellectual disorders.

Properties: MW approximately 2 MDa. May contain 2 instances of each subunit as calculated total MW for all subunits is approximately 1 MDa. While the complex is recruited to chromatin by lineage-specific transcription factors it also binds directly to the DNA via several of its subunits, such as ARID1A, SMARCB1 and SMARCE1. SMARCE1 also has DNA binding-bending activity.

Gene Ontology: ATPase-dependent chromatin remodeler activity (GO:0140658); regulation of G1/S transition of mitotic cell cycle (GO:2000045); positive regulation of double-strand break repair (GO:2000781); regulation of nucleotide-excision repair (GO:2000819); brahma complex (GO:0035060); chromatin remodeling (GO:0006338); double-stranded DNA binding (GO:0003690); ATPase activity (GO:0016887); chromatin (GO:0000785); regulation of mitotic metaphase/anaphase transition (GO:0030071); ATP binding (GO:0005524); DNA binding, bending (GO:0008301); phosphatidylinositol-4,5-bisphosphate binding (GO:0005546); positive regulation of cell differentiation (GO:0045597); positive regulation of T cell differentiation (GO:0045582); regulation of transcription from RNA polymerase II promoter (GO:0006357); regulation of G0 to G1 transition (GO:0070316); positive regulation of myoblast differentiation (GO:0045663)

Components:
1. ARID1A (AT-rich interactive domain-containing protein 1A, UniProt O14497)
2. ACTL6A (Actin-like protein 6A, UniProt O96019)
3. SMARCA2 (SWI/SNF-related matrix-associated actin-dependent regulator of chromatin subfamily A member 2, UniProt P51531)
4. ACTB (Actin, cytoplasmic 1, UniProt P60709)
5. SMARCB1 (SWI/SNF-related matrix-associated actin-dependent regulator of chromatin subfamily B member 1, UniProt Q12824)
6. SMARCD3 (SWI/SNF-related matrix-associated actin-dependent regulator of chromatin subfamily D member 3, UniProt Q6STE5)
7. SMARCC2 (SWI/SNF complex subunit SMARCC2, UniProt Q8TAQ2)
8. SMARCC1 (SWI/SNF complex subunit SMARCC1, UniProt Q92922)
9. SMARCD2 (SWI/SNF-related matrix-associated actin-dependent regulator of chromatin subfamily D member 2, UniProt Q92925)
10. SMARCE1 (SWI/SNF-related matrix-associated actin-dependent regulator of chromatin subfamily E member 1, UniProt Q969G3)
11. SMARCD1 (SWI/SNF-related matrix-associated actin-dependent regulator of chromatin subfamily D member 1, UniProt Q96GM5)

Disease: Coffin-Siris syndrome (CSS) [MONDO:0015452]: a rare congenital multi-systemic genetic disorder characterized by aplasia or hypoplasia of the distal phalanx or nail of the fifth digit, developmental delay, intellectual disability, coarse facial features, and other variable clinical manifestations.; Intellectual disability-sparse hair-brachydactyly syndrome [MONDO:0011053]: a very rare condition of unknown etiology consisting of short stature, hypotrichosis, brachydactyly with cone-shaped epiphyses, epilepsy and severe mental delay. After the initial delineation of this syndrome by Nicolaides and Baraitser in 1993, only five more patients were published in the literature up to now.; Cancer [MONDO:0004992]: a variety of mutations in several subunits can cause a wide range of cancers. Mutations in the BGM homologue BRG1 (P51532) are particularly linked to tumorigenesis.
EC: 3.6.4
PDB structures: 5gjk
Evidence: biological system reconstruction evidence based on inference from background scientific knowledge used in manual assertion (ECO:0005547)
References: PMID 11790558, PMID 18809673, PMID 23644491, PMID 11073988, PMID 9843504, PMID 28408647, PMID 10884406, PMID 9845365, PMID 12620226